Outer membrane protein assembly factor BamC (bamC, b2477, UniProt P0A903)

Organism: Escherichia coli K-12 MG1655
General function: protein insertion into membrane
Specific function: Part of the outer membrane protein assembly complex, which is involved in assembly and insertion of beta-barrel proteins into the outer membrane. Nonessential member of the complex that stabilizes the interaction between the essential proteins BamA and BamD.

Gene Ontology:
Function: Bam protein complex; cell surface; Gram-negative-bacterium-type cell outer membrane assembly; identical protein binding; protein insertion into membrane